The cellular mechanisms underlying the rapid antidepressant-like actions of ketamine
Neurotrophic and Antidepressant Actions of Brain-Derived Neurotrophic Factor Require Vascular Endothelial Growth Factor. Satoshi Deyama, et al. Biol Psychiatry. ;86(2):143-152. PMC6597338, F6

Model for the cellular mechanisms underlying the rapid antidepressant-like actions of ketamine. Ketamine induces a rapid glutamate burst via blockade of NMDA receptors located on GABAergic interneurons and the resulting disinhibition. This stimulates postsynaptic AMPA receptors, which causes depolarization and activation of L-type voltage-dependent Ca2+ channels (VDCCs), leading to stimulation of BDNF and VEGF release. BDNF and VEGF stimulate TrkB and Flk-1, respectively, and the activation of TrkB and Flk-1 stimulates not only the phosphoinositide 3-kinase (PI3K)/Akt/mechanistic target of rapamycin complex 1 (mTORC1) pathway, but also release of Ca2+ from intracellular stores via activation of phospholipase Cγ (PLCγ), which stimulates hetelorogous release of the other factor. The PI3k/Akt/mTORC1 pathway controls dendritic arborization and the translation and synthesis of synaptic proteins, including GluA1 and postsynaptic density protein 95 (PSD95), which are required for increases in synaptogenesis and spine maturation. These cellular events are associated with the rapid and sustained antidepressant-like actions of ketamine. Previous studies demonstrate that BDNF and VEGF also induce further glutamate release via presynaptic TrkB and Flk-1, respectively, resulting in further activity-dependent release of these trophic factors (see ). ADT, antidepressant; AMPA, α-amino-3-hydroxy-5-methyl-4-isoxazolepropionic acid receptor; GABAA, γ-aminobutyric acid receptor A; GluA1, subtype of AMPA receptor; NMDA, N-methyl-D-aspartate receptor.

Text mining of the figure suggests these Homo sapiens genes: VEGFD, VEGFB, PGF, VEGFA, VEGFC, BDNF, PIK3CA, PIK3CG, PIK3R3, PIK3R4, PIK3CB, PIK3CD, PIK3R5, PIK3R6, PLCG1, PLCG2, GRIA1, DLG4
